# spindle and kinetochore-associated protein 3
KEGG ortholog K26096
Symbol: SKA3

Functional classification:
  KEGG Orthology (KO) > Brite Hierarchies > Protein families: genetic information processing > Chromosome and associated proteins
  Chromosome and associated proteins > Eukaryotic type > Centromeric chromatin formation proteins > SAC (spindle assembly checkpoint) factors > Others

Genes in model organisms:
  Homo sapiens (human): SKA3
  Mus musculus (house mouse): Ska3
  Rattus norvegicus (rat): Ska3
  Danio rerio (zebrafish): ska3

References:
  Gaitanos TN et al. Stable kinetochore-microtubule interactions depend on the Ska complex and its new component Ska3/C13Orf3. EMBO J 28:1442-52 (2009) PMID:19360002
